Curated chemical-gene interactions, Comparative Toxicogenomics Database
Organism: Oryctolagus cuniculus

Effects on cell and tissue processes:
- the compound results in decreased inward rectifier potassium channel activity, in Heart Ventricles, Muscle Cells, Cells, Cultured (PMID 30561737)
- the compound results in increased negative regulation of inward rectifier potassium channel activity, in Heart Ventricles, Muscle Cells, Cells, Cultured (PMID 30561737)
- the compound results in increased negative regulation of membrane depolarization during cardiac muscle cell action potential, in Heart Ventricles (PMID 34592322)
- the compound results in increased negative regulation of membrane repolarization during ventricular cardiac muscle cell action potential, in Heart Ventricles (PMID 34592322)
- the compound results in increased negative regulation of systemic arterial blood pressure, in Heart Ventricles (PMID 34592322)
- [the compound affects regulation of action potential firing rate] which results in increased negative regulation of ventricular cardiac muscle cell action potential, in Heart Ventricles (PMID 34592322)
- the compound results in increased negative regulation of ventricular cardiac muscle cell action potential, in Heart Ventricles (PMID 34592322)
- the compound affects regulation of action potential firing rate, in Heart Ventricles (PMID 34592322)
- the compound affects regulation of ventricular cardiac muscle cell action potential, in Heart Ventricles, Muscle Cells, Cells, Cultured (PMID 30561737)

Compound: Sotalol (MeSH D013015)
